microRNA: hsa-miR-6762-5p
Species: Mus musculus
Database: miRTarBase
Content: experimentally tested microRNA to target interactions; genes are those of the organism named

Weak evidence from HITS-CLIP聽, PMID 24038734 (1):
Tecpr2
